Equation: P(1),P(5)-bis(5'-adenosyl) pentaphosphate + H2O = adenosine 5'-tetraphosphate + AMP + 2 H(+)
Left side:
- P(1),P(5)-bis(5'-adenosyl) pentaphosphate [P1,P5-bis(5'-adenosyl) pentaphosphate(5−)]: CHEBI:62041; formula C20H24N10O22P5, charge -5; SMILES Nc1ncnc2c1ncn2[C@@H]1O[C@H](COP(=O)([O-])OP(=O)([O-])OP(=O)([O-])OP(=O)([O-])OP(=O)([O-])OC[C@H]2O[C@@H](n3cnc4c(N)ncnc43)[C@H](O)[C@@H]2O)[C@@H](O)[C@H]1O
- H2O [water]: CHEBI:15377; formula H2O, charge 0; SMILES O
Right side:
- adenosine 5'-tetraphosphate [adenosine 5'-tetraphosphate(5−)]: CHEBI:58450; formula C10H12N5O16P4, charge -5; SMILES Nc1ncnc2c1ncn2[C@@H]1O[C@H](COP(=O)([O-])OP(=O)([O-])OP(=O)([O-])OP(=O)([O-])[O-])[C@@H](O)[C@H]1O
- AMP [adenosine 5'-monophosphate(2−)]: CHEBI:456215; formula C10H12N5O7P, charge -2; SMILES Nc1ncnc2c1ncn2[C@@H]1O[C@H](COP(=O)([O-])[O-])[C@@H](O)[C@H]1O
- 2 x H(+) [hydron]: CHEBI:15378; formula H, charge 1; SMILES [H+]
Reaction SMILES (left to right): NC1=NC=NC2=C1N=CN2[C@@H]1O[C@H](COP(=O)([O-])OP(=O)([O-])OP(=O)([O-])OP(=O)([O-])OP(=O)([O-])OC[C@H]2O[C@@H](N3/C=N\C4=C(N)N=CN=C43)[C@H](O)[C@@H]2O)[C@@H](O)[C@H]1O.[H]O[H]>>NC1=NC=NC2=C1N=CN2[C@@H]1O[C@H](COP(=O)([O-])OP(=O)([O-])OP(=O)([O-])OP(=O)([O-])[O-])[C@@H](O)[C@H]1O.NC1=NC=NC2=C1N=CN2[C@@H]1O[C@H](COP(=O)([O-])[O-])[C@@H](O)[C@H]1O.[H+].[H+]
Status: approved, chemically balanced.

Enzymes curated in Swiss-Prot (11 proteins, 6 organisms):
- Homo sapiens (Human): ENPP3 (O14638; physiological direction left-to-right; experimental; PMID:12846830); NUDT10 (Q8NFP7; physiological direction left-to-right; experimental; PMID:12121577); NUDT11 (Q96G61; physiological direction left-to-right; experimental; PMID:12121577)
- Mus musculus (Mouse): Nudt10 (P0C027; physiological direction left-to-right; by similarity); Nudt11 (P0C028; physiological direction left-to-right; experimental; PMID:12689335); Enpp3 (Q6DYE8; physiological direction left-to-right; by similarity)
- Saccharomyces cerevisiae (strain ATCC 204508 / S288c) (Baker's yeast): DDP1 (Q99321; experimental; PMID:10085096, PMID:10419486)
- Bos taurus (Bovine): ENPP3 (P15396; physiological direction left-to-right; by similarity); NUDT11 (Q58CW0; physiological direction left-to-right; by similarity)
- Pongo abelii (Sumatran orangutan) (Pongo pygmaeus abelii): ENPP3 (Q5R5M5; physiological direction left-to-right; by similarity)
- Rattus norvegicus (Rat): Enpp3 (P97675; physiological direction left-to-right; by similarity)

Literature: PMID:12121577, PMID:10419486, PMID:12689335

Enzyme classification: EC 3.6.1.60, diadenosine hexaphosphate hydrolase (AMP-forming)
Cross-references: KEGG R09882; MetaCyc RXN-10774
Rhea entry RHEA:32051.
